Ligand: Cy3B-telenzepine
Type: synthetic organic

Targets:
M1 receptor [CHRM1] (antagonist; pKd 10.5; human; PMID 20133736)
M2 receptor [CHRM2] (antagonist; pKi 10.4; human; PMID 23357106)